Drug: Biperiden lactate (JAN/USP)
KEGG drug D02247
Also called: Tasmolin (TN)

Properties:
- Formula: C21H29NO. C3H6O3
- Exact mass: 401.2566
- Mol weight: 401.54

Efficacy:
- Antiparkinsonian, Muscarinic acetylcholine receptor antagonist

Diseases:
- Parkinsonism

Pathways of the targets:
- Neuroactive ligand-receptor interaction (hsa04080)
- Cholinergic synapse (hsa04725)

Class:
- Neuropsychiatric agent
- DG01491  Muscarinic cholinergic receptor antagonist
- DG01745  Anticholinergic antiparkinson agent
- DG01967  Antiparkinson agent

Classification:
- Anatomical Therapeutic Chemical (ATC) classification > N NERVOUS SYSTEM > N04 ANTI-PARKINSON DRUGS > N04A ANTICHOLINERGIC AGENTS > N04AA Tertiary amines > N04AA02 Biperiden
- Therapeutic category of drugs in Japan > 1  Agents affecting nervous system and sensory organs > 11  Agents affecting central nervous system > 116  Antiparkinsonian agents > 1162  Biperidens
- Drug groups > Neuropsychiatric agent > DG01491  Muscarinic cholinergic receptor antagonist > DG01745  Anticholinergic antiparkinson agent > DG00852  Biperiden
- Drug groups > Neuropsychiatric agent > DG01967  Antiparkinson agent > DG00852  Biperiden
- Target-based classification of drugs > G Protein-coupled receptors > Rhodopsin family > Acetylcholine (muscarinic) > CHRM

Comment:
- Therapeutic category: 1162
- ATC code: N04AA02
- Chemical structure group: DG00852
- Product (DG00852): D02246<JP> D02247<JP>

Cross-references:
- CAS: 7085-45-2
- PubChem: 7849306
- LigandBox: D02247
- J-GLOBAL: J231.542D
